Causal activity model. Organism: Danio rerio.

1. activity of amer1 [mutant phenotype: PMID 38255806]
   is causally upstream of or within neural crest cell development [mutant phenotype: PMID 38255806]

2. activity of amer1 [mutant phenotype: PMID 38255806]
   is causally upstream of or within chondrocyte differentiation [mutant phenotype: PMID 38255806]

Gene products: amer1

Model: Chondrocyte differentiation enabled by amer1 Drer